Reaction: adenosine 3',5'-bisphosphate + Organo-Sulfates = 3'-phosphoadenylyl sulfate + Alcohols
Not balanced or not checked.

The same reaction in each source database:
- ModelSEED: 3-phosphoadenylylsulfate + Alcohols = Adenosine 3-5-bisphosphate + H+ + Organo-Sulfates

Names: steroid sulfotransferase; 3'-phosphoadenylyl-sulfate:alcohol sulfotransferase; 3-hydroxysteroid sulfotransferase; 3beta-hydroxy steroid sulfotransferase; 3beta-hydroxysteroid sulfotransferase; 5alpha-androstenol sulfotransferase; ALCOHOL-SULFOTRANSFERASE-RXN.c; HST; alcohol sulfotransferase; alcohol/hydroxysteroid sulfotransferase; cholesterol sulfotransferase; dehydroepiandrosterone sulfotransferase; delta5-3beta-hydroxysteroid sulfokinase; estrogen sulfokinase; estrogen sulfotransferase; hydroxysteroid sulfotransferase; steroid alcohol sulfotransferase; steroid sulfokinase; sterol sulfokinase; sterol sulfotransferase
EC numbers: 2.8.2.2 (alcohol sulfotransferase)
Source identifiers: ModelSEED rxn19109
MetaNetX MNXR175280
